ERRFI1 (ERBB receptor feedback inhibitor 1)
Signalling relations curated in SPIKE. Organism: Homo sapiens.

Upstream: MIR200C inhibits (-) ERRFI1. Luciferase activity assay [Adam 2009, PMID 19671845]
Upstream: MIR200B inhibits (-) ERRFI1. Luciferase activity assay [Adam 2009, PMID 19671845]
Upstream: MIR429 inhibits (-) ERRFI1. Luciferase activity assay [Adam 2009, PMID 19671845]
Interacts with: SFN [PMID 15778465]; GRB2 (Y2H) [PMID 20936779]; PSTPIP1 (IP) [PMID 17353931]; DDX21 (IP) [PMID 17353931]